# Taurine and Hypotaurine Metabolism (SMP0000021, PW000038)

Organism: Homo sapiens
Category: Metabolite Pathway / Metabolic

## Summary
There is an organic acid known as Taurine, which is a derivative product of sulfhydryl amino acid (which contains sulfur), as well as cysteine. The synthesis or metabolism in mammalian systems of this acid transpires within the pancreas in such a fashion that it utilizes a pathway known as the cysteine sulfinic acid pathway. To put this process in context, its occurrence is often seen in vivo, in hepatocytes, and is fundamental in the cyclical process of recovering bile acids from the intenstine, turning them back into salts and returning them to the bile. In essence the cysteine pathway induces a sulfhydryl group to be oxidized, creating cysteine sulfinic acid, by utilizing the appropriate enzymes (ie cysteine dioxygenase). This new acid undergoes decarboxylation creating a new compound: hypotaurine. This process goes on as Taurine now is subjected to conjugation vis a vis its amino terminal group. This includes acids such as chenodeoxycholic acid and cholic acid, and in turn the formation of bile salts occurs. Moreover, this entire process can be catalyzed via bile acid and a special amino acid N-acetyltransferase.

## Reactions and transport
1. Oxygen + L-Cysteine => 3-Sulfinoalanine; catalysed by Cysteine dioxygenase type 1 (CDO1); EC 1.13.11.20; in Cytoplasm
2. 3-Sulfinoalanine => Carbon dioxide + Hypotaurine; catalysed by Cysteine sulfinic acid decarboxylase (CSAD), Glutamate decarboxylase 1 (GAD1); EC 4.1.1.29; in Cytoplasm
3. 3-Sulfinoalanine => Cysteic acid; spontaneous; in Cytoplasm
4. Cysteic acid => Carbon dioxide + Taurine; catalysed by Glutamate decarboxylase 1 (GAD1), Cysteine sulfinic acid decarboxylase (CSAD); EC 4.1.1.29; in Cytoplasm
5. Taurine + A (5-L-glutamyl)-peptide => 5-L-Glutamyl-taurine + Peptide; catalysed by Gamma-glutamyltransferase 6 (GGT6); in Cytoplasm
6. L-Cysteine => Carbon dioxide + Cysteamine; spontaneous; in Cytoplasm
7. Oxygen + Cysteamine => Hypotaurine; catalysed by 2-aminoethanethiol dioxygenase (ADO); EC 1.13.11.19; in Cytoplasm

## Linked pathways
Bile Acid Biosynthesis (SMP0000035) via Taurine; Glutathione Metabolism (SMP0000015) via L-Cysteine; Cysteine Metabolism (SMP0000013) via L-Cysteine

## Proteins
Glutamate decarboxylase 1 (GAD1, Q99259); A (5-L-glutamyl)-peptide; Peptide; 2-aminoethanethiol dioxygenase (ADO, Q96SZ5); Cysteine sulfinic acid decarboxylase (CSAD, Q9Y600); Gamma-glutamyltransferase 6 (GGT6, Q6P531); Cysteine dioxygenase type 1 (CDO1, Q16878)

## Metabolites
3-Sulfinoalanine; 5-L-Glutamyl-taurine; Carbon dioxide; Cysteamine; Cysteic acid; Hypotaurine; L-Cysteine; Oxygen; Taurine

## References
PMID 21519760, PMID 7524679, PMID 10427686, PMID 9497919, PMID 15164054, PMID 15489334